Category: Eye Diseases, Hereditary
Organism: Homo sapiens
Source: DisGeNet, disease

Members (6):
- INPP5E, LRAT, LRP2, PLK4, RLBP1, RPE65